rab32a (ZFIN:ZDB-GENE-031006-10)
GO-CAM causal activity model. Organism: Danio rerio.

Annotated activities:
- rab32a acts causally upstream of or within notochord cell vacuolation [mutant phenotype: PMID 23460678]